Reaction: tetradecenoic acid (MNXM83847) + 1-(7Z-tetradecenoyl)-sn-glycero-3-phosphate(2-) (MNXM91053) = 1,2-ditetradec-7-enoyl-sn-glycerol 3-phosphate (MNXM90512) + H2O (WATER)
Not balanced or not checked.
Compounds:
- tetradecenoic acid (MNXM83847; chebi:36004), CHO2*, charge 0, SMILES [*]C(=O)O
- 1-(7Z-tetradecenoyl)-sn-glycero-3-phosphate(2-) (MNXM91053; chebi:234301), C17H31O7P, charge -2, SMILES CCCCCC/C=C\CCCCCC(=O)OC[C@@H](O)COP(=O)([O-])[O-]
- 1,2-ditetradec-7-enoyl-sn-glycerol 3-phosphate (MNXM90512; biggM:pa141), C31H56O8P, charge -1, SMILES CCCCCCC=CCCCCCC(=O)OCC(COP(=O)([O-])O)OC(=O)CCCCCC=CCCCCCC
- H2O (WATER; mnx:WATER), H2O, charge 0, SMILES [H]O[H]

The same reaction in each source database:
- ModelSEED: H2O + 1,2-ditetradec-7-enoyl-sn-glycerol 3-phosphate = H+ + tetradecenoate + 1-tetradec-7-enoyl-sn-glycerol 3-phosphate

Names: Phospholipase A2 (phosphatidate, n-C14:1) (periplasm); PLIPA2A141pp; Phospholipase A2 (phosphatidate, n-C14:1); phospholipase A2
EC numbers: 3.1.1.4 (phospholipase A2)
Source identifiers: ModelSEED rxn09146
MetaNetX MNXR135962
